Relations of Homo sapiens SHC1 in PhosphoSitePlus, through Pathway Commons

SHC1 has its phosphorylation controlled by EGFR [PMID 1623525, 9121430, 9388490, 9566877, 9710204, 9741627 and 12 more]; JAK3 [PMID 24795043]; LCK [PMID 2000405, 8119884, 8294403, 9121430, 9566877, 9710204 and 13 more]; MAPK14 [PMID 16251354, 25159151]; MET [PMID 7731718, 8084588, 8939605, 8947042, 9083103, 11114738 and 79 more]; NTRK1 [PMID 7657612, 8155326, 8226808, 9121430, 9566877, 9710204 and 14 more]; PRKCB [PMID 17924679, 18669648, 18707149, 19651622, 20815410, 21406692 and 15 more]; PRKCD [PMID 7929214, 12052829, 16963224]; SRC [PMID 7568118, 7651538, 7731718, 8084588, 8702633, 8939605 and 93 more]; SYK [PMID 7896829, 8663278, 9121430, 9199344, 9566877, 9710204 and 13 more]; ZAP70 [PMID 9121430, 9566877, 9685404, 9710204, 9741627, 9813159 and 10 more].
SHC1 has its state changed by EGFR [PMID 1374684, 1381348, 1623525, 2466336, 2833705, 7535773 and 150 more]; JAK3 [PMID 8041791, 8264620, 16212621, 17056533, 24795043]; LCK [PMID 1374684, 1381348, 1708307, 2000405, 2466336, 2833705 and 155 more]; MET [PMID 1374684, 1381348, 2466336, 2833705, 7543144, 7624799 and 211 more]; NTRK1 [PMID 1604323, 7657612, 8155326, 8226808, 8384556, 9121430 and 18 more]; SRC [PMID 1374684, 1381348, 2466336, 2833705, 7543144, 7568118 and 225 more]; SYK [PMID 1374684, 1381348, 1708307, 2466336, 2833705, 7518558 and 161 more].